Organism: Rhizobium etli

Member: UDP-N-acetyl-alpha-D-quinovosamine dehydrogenase, gene wreQ, UniProt Q6TP29, EC 1.1.1.426
  UDP-2-acetamido-2,6-dideoxy-alpha-D-xylo-hex-4-ulose + NADH + H(+) => UDP-N-acetyl-alpha-D-quinovosamine + NAD(+) [RHEA:68556] PMID:24817117
  UDP-2-acetamido-2,6-dideoxy-alpha-D-xylo-hex-4-ulose + NADPH + H(+) => UDP-N-acetyl-alpha-D-quinovosamine + NADP(+) [RHEA:68552] PMID:24817117
  Function: Dehydrogenase required for the biosynthesis of the O-chain polysaccharide (OPS) of the lipopolysaccharide (LPS) (PubMed:14551189, PubMed:24817117). It catalyzes the reduction of UDP-2-acetamido-2,6-dideoxy-D-xylo-4-hexulose to UDP-N-acetyl-alpha-D-quinovosamine (UDP-QuiNAc) (PubMed:24817117). It can use both NADH and NADPH (PubMed:24817117).
  Evidence for the pathway: experimental (PMID:14551189)

Pathway: LPS O-antigen biosynthesis (bacterial outer membrane biogenesis) in Rhizobium etli.
